C1a-C1b:*-C6a:C8y-C8y; C8y-C8x:C1b-*:C8x+C8y-C8x+C8y
KEGG reaction class RC01840 (atom-type changes at the reaction centre, the different atoms and the matched atoms)

Substrate-product pairs:
- Homogentisate / 2-Methyl-6-phytylquinol
- Homogentisate / 2-Methyl-6-solanyl-1,4-benzoquinol
- Homogentisate / 6-Geranylgeranyl-2-methylbenzene-1,4-diol

Reactions:
- Phytyl diphosphate + Homogentisate <=> 2-Methyl-6-phytylquinol + Diphosphate + CO2 (R07500)
- Homogentisate + all-trans-Nonaprenyl diphosphate <=> 2-Methyl-6-solanyl-1,4-benzoquinol + Diphosphate + CO2 (R08782)
- Geranylgeranyl diphosphate + Homogentisate <=> Diphosphate + 6-Geranylgeranyl-2-methylbenzene-1,4-diol + CO2 (R10708)

Pathways:
- Ubiquinone and other terpenoid-quinone biosynthesis (rn00130)
- Metabolic pathways (rn01100)
- Biosynthesis of cofactors (rn01240)

Orthologs:
- homogentisate phytyltransferase / homogentisate geranylgeranyltransferase [EC:2.5.1.115 2.5.1.116] (K09833)
- homogentisate solanesyltransferase [EC:2.5.1.117] (K12501)
